imidazoleacetic acid
Mus musculus, Comparative Toxicogenomics Database, MeSH C005954

Imidazoleacetic acid results in decreased activity of protein:
- Gad1 (PMID 19730755)

Effects on cell and tissue processes:
- [bisphenol F affects heterocycle metabolic process] which results in increased abundance of imidazoleacetic acid, in Liver (PMID 38685157)
